Candidate Homo sapiens genes, from OCR of the figure and alias matching: TGFB1, TGFB2, TGFB3, ATP8A2, ENTPD1, APRT, MFAP1, NT5E

Caption: Transforming growth factor-β (TGF-β) regulates the production of extracellular adenosine. Extracellular ATP released from infections and necrotic cell death is potently inflammatory. Regulatory T (Treg) cells constitutively express the two ectoenzymes CD39 and CD73 that can convert ATP, via AMP into adenosine, thereby converting an inflammatory stimulus into an anti-inflammatory one. TGF-β is, however, able to induce the expression of both CD39 and CD73 on the majority of activated T cells, as well as on other cell types such as macrophages and dendritic cells, thereby providing a mechanism to dramatically amplify the anti-inflammatory action of these two enzymes.
Paper: The mTOR pathway and integrating immune regulation. Stephen P Cobbold. Immunology. 2013 Dec;140(4):391-398. PMC3839643, F2
Pathway figure: Transforming growth factorB (TGFB) regulates the production of extracellular adenosine
